Proposed mechanism of erroneous differentiation of TSPCs under high glucose
HMGB1 Modulates High Glucose-Induced Erroneous Differentiation of Tendon Stem/Progenitor Cells through RAGE/β-Catenin Pathway. Panpan Lu, et al. Stem Cells Int. 2024;2024(NA). PMC11022503, F8

Schematic model of the proposed mechanism of erroneous differentiation of TSPCs under high glucose. Under high glucose conditions, increased HMGB1 activates the RAGE/β-catenin signaling pathway, leading to enhanced osteogenic differentiation of TSPCs and decreased tenogenic differentiation, contributing to the pathogenesis of diabetic tendinopathy

Automatic matches of the figure's words to Homo sapiens gene names (unchecked): HMGB1, RUNX2, SCX, TNMD, COL1A1
